Metacore analysis of leading edge genes
Fish oil supplementation induces expression of genes related to cell cycle, endoplasmic reticulum stress and apoptosis in peripheral blood mononuclear cells: a transcriptomic approach. M C W Myhrstad, et al. J Intern Med. 2014 Nov;276(5):498-511. PMC4263263, F3

Metacore analysis of leading edge genes. The pathway map: apoptosis and endoplasmic reticulum stress, identified with the Metacore (GeneGo) pathway tool among the leading edge genes from gene set enrichment analyses using the gene set collection C2 cgp. The leading edge genes were found to be upregulated after intake of fish oil (FO) compared with high oleic sunflower oil (HOSO). The experimental data are shown on the maps as ‘thermometer-like’ figures. Upward thermometers (red) indicate upregulated gene transcripts in the FO group and downward thermometers (blue) indicate the downregulated expression levels of the genes in the HOSO group. Further explanations are provided at http://pathwaymaps.com/pdf/MC_legend.pdf.

Automatic matches of the figure's words to Homo sapiens gene names (unchecked): EIF2AK3, ATF6, XBP1, TRAF2, CA1, CAT, ATF4, MAPK14, JUN, BAX, ERAS
